MNXR167495: reaction in the MetaNetX namespace

Reaction: (5Z,8Z,11Z,14Z)-eicosatetraenoyl-CoA (MNXM1104493) + 1'-[1,2-diacyl-sn-glycero-3-phospho],3'-[1-acyl-sn-glycero-3-phospho]-glycerol (MNXM733508) = 1'-[1,2-diacyl-sn-glycero-3-phospho],3'-[1-acyl,2-(5Z,8Z,11Z,14Z)-eicosatetraenoyl-sn-glycero-3-phospho]-glycerol (MNXM146725) + CoA (MNXM727276)
Mass and charge balanced.
Compounds:
- (5Z,8Z,11Z,14Z)-eicosatetraenoyl-CoA (MNXM1104493; chebi:57368), C41H62N7O17P3S, charge -4, SMILES CCCCC/C=C\C/C=C\C/C=C\C/C=C\CCCC(=O)SCCNC(=O)CCNC(=O)[C@H](O)C(C)(C)COP(=O)([O-])OP(=O)([O-])OC[C@H]1O[C@@H](N2C=NC3=C2N=CN=C3N)[C@H](O)[C@@H]1OP(=O)([O-])[O-]
- 1'-[1,2-diacyl-sn-glycero-3-phospho],3'-[1-acyl-sn-glycero-3-phospho]-glycerol (MNXM733508; chebi:64743), C12H17O16P2*3, charge -2, SMILES [*]C(=O)OC[C@@H](O)COP(=O)([O-])OCC(O)COP(=O)([O-])OC[C@@H](COC([*])=O)OC([*])=O
- 1'-[1,2-diacyl-sn-glycero-3-phospho],3'-[1-acyl,2-(5Z,8Z,11Z,14Z)-eicosatetraenoyl-sn-glycero-3-phospho]-glycerol (MNXM146725; chebi:75995), C32H47O17P2*3, charge -2, SMILES [*]C(=O)OC[C@H](COP(=O)([O-])OCC(O)COP(=O)([O-])OC[C@@H](COC([*])=O)OC(=O)CCC/C=C\C/C=C\C/C=C\C/C=C\CCCCC)OC([*])=O
- CoA (MNXM727276; chebi:57287), C21H32N7O16P3S, charge -4, SMILES CC(C)(COP(=O)([O-])OP(=O)([O-])OC[C@H]1O[C@@H](N2C=NC3=C2N=CN=C3N)[C@H](O)[C@@H]1OP(=O)([O-])[O-])[C@@H](O)C(=O)NCCC(=O)NCCS

The same reaction in each source database:
- Rhea 38635: 1'-[1,2-diacyl-sn-glycero-3-phospho],3'-[1-acyl-sn-glycero-3-phospho]-glycerol + (5Z,8Z,11Z,14Z)-eicosatetraenoyl-CoA = 1'-[1,2-diacyl-sn-glycero-3-phospho],3'-[1-acyl,2-(5Z,8Z,11Z,14Z)-eicosatetraenoyl-sn-glycero-3-phospho]-glycerol + CoA
